Similarities between NAA synthesis and citrate synthesis
N-Acetylaspartate reductions in brain injury: impact on post-injury neuroenergetics, lipid synthesis, and protein acetylation. John R. Moffett, et al. Front Neuroenergetics. 2013;5:11. PMC3872778, F2

Similarities between NAA synthesis and citrate synthesis. Acetyl CoA derived from pyruvate in neuronal mitochondria can be oxidized for ATP production in the TCA cycle, or it can be utilized by two different enzyme pathways to produce metabolites for export to the cytoplasm. Acetyl CoA and oxaloacetate can be converted to citrate via citrate synthase (red pathway), or acetyl CoA and aspartate can be converted to NAA via Asp-NAT (blue pathway). NAA is also synthesized in the endoplasmic reticulum by cytoplasmic Asp-NAT using acetyl CoA derived from citrate. Citrate is then metabolized to acetyl CoA within the cell where it was synthesized, whereas NAA is predominantly transported to other cells such as oligodendrocytes for metabolism. AAT, aspartate aminotransferase; AKG, alpha-ketoglutarate; Asp, aspartate; Asp-NAT, aspartate N-acetyltransferase; CL, citrate lyase; CS, citrate synthase; Glu, glutamate; Mal, malate; OAA, oxaloacetate; PDC, pyruvate dehydrogenase complex.

Text mining of the figure suggests these Homo sapiens genes: CS, PDC, MAL
Text mining of the figure suggests these Mus musculus genes: Cs, Pdc, Mal
